Regulon: Cobalamin regulon
Species: Bacillus subtilis subsp. subtilis str. 168
Database: RegPrecise 3
Biological process: Cobalamin biosynthesis
Effector: Adenosylcobalamin
Regulator family: RF00174
Regulog: Cobalamin - Bacillales
Regulator type: RNA regulatory element
Size: 4 genes in 1 operons
Method: comparative genomics reconstruction; positions are relative to the first gene's start codon

Regulated operons:
Operon btuF-btuC-btuD-cbiZ-pduO
  Element: CGGATACGAATGTCA... at -245 (score 78.4)
  btuF (BSU33180): Vitamin B12 ABC transporter, B12-binding component BtuF
  btuC (BSU33170): Vitamin B12 ABC transporter, permease component BtuC
  btuD-cbiZ (BSU33160): Vitamin B12 ABC transporter, ATPase component BtuD / Adenosylcobinamide amidohydrolase (EC 3.5.1.90)
  pduO (BSU33150): Cob(I)alamin adenosyltransferase PduO (EC 2.5.1.17)
